Jie-Yu-He-Huan Capsule Ameliorates Anxiety-Like Behaviours in Rats Exposed to Chronic Restraint Stress via the cAMP/PKA/CREB/BDNF Signalling Pathway
Jie-Yu-He-Huan Capsule Ameliorates Anxiety-Like Behaviours in Rats Exposed to Chronic Restraint Stress via the cAMP/PKA/CREB/BDNF Signalling Pathway. Xiwen Geng, et al. Oxid Med Cell Longev. 2021;2021:1703981. PMC8505060, F9

Schematic of the possible mechanism underlying the anxiolytic effect of the Jie-Yu-He-Huan capsule. The Chinese medicine formula Jie-Yu-He-Huan can ameliorate anxiety-like behaviours in rats exposed to chronic restraint stress by normalising the overactivated HPA axis function, ultimately regulating the 5-HT system, and finally targeting the cAMP-PKA-CREB-BDNF signalling pathway. HPA: hypothalamic–pituitary–adrenal; JYHH: Jie-Yu-He-Huan capsule; CRS: chronic restraint stress; CRH: corticotropin-releasing hormone; ACTH: adrenocorticotropic hormone; GR: glucocorticoid receptor; CORT: corticosterone; PFC: prefrontal cortex; 5-HT: 5-hydroxytryptamine; 5-HT1AR: 5-HT1A receptor; cAMP: cyclic adenosine monophosphate; PKA: protein kinase A; CREB: cAMP response element-binding protein; BDNF: brain-derived neurotrophic factor.

Automatic matches of the figure's words to Homo sapiens gene names (unchecked): CRH, CORT, BDNF
Automatic matches of the figure's words to Mus musculus gene names (unchecked): Crh, Cort, Bdnf
